Metabolic flux map of primary and intermediate metabolic pathways in developing soybean cotyledons cultured on Suc (10% [w/w] U-13C) and Gln
Quantification of Compartmented Metabolic Fluxes in Developing Soybean Embryos by Employing Biosynthetically Directed Fractional 13C Labeling, Two-Dimensional [13C, 1H] Nuclear Magnetic Resonance, and Comprehensive Isotopomer Balancing. Ganesh Sriram, et al. Plant Physiol. 2004 Oct;136(2):3043-3057. PMC523366, F5

Metabolic flux map of primary and intermediate metabolic pathways in developing soybean cotyledons cultured on Suc (10% [w/w] U-13C) and Gln. Fluxes are proportional to arrow widths. (Fluxes less than 0.4 μmol d−1 cotyledon−1 are shown with lines of lowest visible thickness.) Arrows indicate the direction of net flux. A complete numerical listing of estimated flux values and reaction reversibilities is provided in . Intracellular metabolites are shown in white ovals, and gray ovals show sink metabolites (proteinogenic amino acids, polysaccharides, etc.). Metabolites taken up from/secreted into the medium are shown in blue ovals. Metabolic pathways are color coded as follows: dark red, glycolysis and Suc metabolism; pale blue, pentose phosphate pathway; orange, TCA cycle; blue-gray, pyruvate dehydrogenase link; mauve, anaplerotic fluxes; dark yellow, glyoxylate shunt; green, Glu metabolism, GABA shunt, and associated intercompartmental transport fluxes; gray, fluxes toward biomass synthesis; and black, all intercompartmental transport fluxes except those involved in Gln metabolism and GABA shunt. Abbreviations for intracellular metabolites not defined in the text are as follows: P5P, pentose-5-P; S7P, sedoheptulose-7-P; E4P, erythrose-4-P; acetCoA, acetyl CoA; iCit, isocitrate; aKG, α-ketoglutarate; Scn, succinate; SSA, succinic semi-aldehyde; and GOx, glyoxylate. Sink metabolite abbreviations are as follows: Psac, polysaccharides; Nuc, carbon skeleton of nucleotides; and Sta, starch. Asp and Asn are denoted together as Asx. Glu and Gln are denoted together as Glx. F6P and T3P appear at two different locations each in the cytosol and plastid, to avoid confusing intersections of lines. Each flux is assigned a short name based on the name of the gene encoding one of the metabolic reactions represented by it. Intracellular metabolites and fluxes with a superscript are located in specific subcellular compartments: c, cytosol; p, plastid; and m, mitochondrion. If a flux has no superscript, its compartmentation could not be unambiguously determined (such as gap, eno, and pyk, and some fluxes toward biosynthesis).
